ATP-binding cassette, subfamily A (ABC1), member 2
KEGG ortholog K05642
Symbol: ABCA2

[Pathways]
  ABC transporters (map02010)
  Lysosome (map04142)

[Diseases]
  Syndromic intellectual developmental disorder (H02463)

[Functional classification]
  KEGG Orthology (KO) > Brite Hierarchies > Protein families: signaling and cellular processes > Transporters
  Transporters > ABC transporters, eukaryotic type > ABCA (ABC1) subfamily > ABCA1, 2, 3, 4, 7, 12, 13 subgroups

[Genes in model organisms]
  Homo sapiens (human): ABCA2
  Mus musculus (house mouse): Abca2
  Rattus norvegicus (rat): Abca2
  Danio rerio (zebrafish): abca2

[Cross-references]
  TC: 3.A.1.211

[References]
  Vulevic B et al. Cloning and characterization of human adenosine 5'-triphosphate-binding cassette, sub-family A, transporter 2 (ABCA2). Cancer Res 61:3339-47 (2001)
